EC 1.14.14.168: germacreene A acid 8beta-hydroxylase

Other names: CYP71BL1; CYP71BL6
Class: Oxidoreductases (EC 1.-.-.-) > Acting on paired donors, with incorporation or reduction of molecular oxygen. The oxygen incorporated need not be derived from O2 (EC 1.14.-.-) > With reduced flavin or flavoprotein as one donor, and incorporation of one atom of oxygen (EC 1.14.14.-)
Reaction catalysed:
- germacra-1(10),4,11(13)-trien-12-oate + reduced [NADPH--hemoprotein reductase] + O2 = 8beta-hydroxygermacra-1(10),4,11(13)-trien-12-oate + oxidized [NADPH--hemoprotein reductase] + H2O + H(+)
Rhea reactions: germacra-1(10),4,11(13)-trien-12-oate + reduced [NADPH--hemoprotein reductase] + O2 = 8beta-hydroxygermacra-1(10),4,11(13)-trien-12-oate + oxidized [NADPH--hemoprotein reductase] + H2O + H(+) (RHEA:57964)
Comments:
- A cytochrome P450 (heme-thiolate) protein from the plant Helianthus annuus (common sunflower).
- The cyclisation of 8beta-hydroxygermacra-1(10),4,11(13)-triene-12-oate to inunolide (12,8beta) does not seem to occur spontaneously.
- The enzyme from Inula hupehensis also forms some 8alpha-hydroxygermacra-1(10),4,11(13)-triene-12-oate, which spontaneously cyclises to 8-epi-inunolide (12,8alpha) (cf. EC 1.14.14.170).
Cofactors recorded on its proteins: heme (2)
Pathways recorded on its proteins:
- Secondary metabolite biosynthesis; terpenoid biosynthesis (2)

Swiss-Prot proteins (2 in 2 organisms):
- Helianthus annuus (Common sunflower): CYP71BL1 (F8S1H3)
- Inula hupehensis (Inula helianthus-aquatilis subsp. hupehensis): CYP71BL6 (A0A2H4DGV8)
